Bacterial conjunctivitis
KEGG disease H01366
Category: Bacterial infectious disease

Bacterial conjunctivitis is an infection caused by bacterial pathogens, such as Haemophilus influenza, Streptococcus pneumoniae and Moraxella catarrhalis. Most cases of conjunctivitis in adults are likely to be caused by viral infection, but children are more likely to develop bacterial conjunctivitis than viral infection. The contact lens wearers are associated with an increased risk of conjunctivitis or keratitis.

[Pathogens]
- Haemophilus influenzae (nontypeable)
- Streptococcus pneumoniae
- Moraxella catarrhalis

[Drugs]
- Moxifloxacin hydrochloride
- Moxifloxacin hydrochloride monohydrate
- Gatifloxacin
- Gatifloxacin
- Besifloxacin hydrochloride
- Loteprednol etabonate and tobramycin
- Polymyxin B and trimethoprim
- Polymyxin B sulfate and bacitracin zinc

[Classification]
- Human diseases in ICD-11 classification > 09 Diseases of the visual system > Disorders of the eyeball anterior segment > Disorders of conjunctiva > 9A60  Conjunctivitis
- Genome-based classification of infectious diseases > Bacterial infections > Infections caused by other gamma proteobacteria

[Cross-references]
- ICD-11: 9A60
- MeSH: D003234

[References]
- Epling J. Bacterial conjunctivitis. BMJ Clin Evid 2012:0704 (2012)
- Strouts FR et al. Lineage-specific virulence determinants of Haemophilus influenzae biogroup aegyptius. Emerg Infect Dis 18:449-57 (2012) PMID:22377449 [pathogen]
